Organism: Rhizobium rhizogenes (strain K84 / ATCC BAA-868) (Agrobacterium radiobacter)

Sub-pathway: CoA from (R)-pantothenate
Step 1 of 5: Pantothenate kinase, gene coaA (Arad_0052), UniProt B9JG63, EC 2.7.1.33
  (R)-pantothenate + ATP = (R)-4'-phosphopantothenate + ADP + H(+) [RHEA:16373]
  Location: Cytoplasm
  Evidence for the pathway: by sequence model
Step 4 of 5: Phosphopantetheine adenylyltransferase, gene coaD (Arad_2387), UniProt B9JFA5, EC 2.7.7.3
  (R)-4'-phosphopantetheine + ATP + H(+) = 3'-dephospho-CoA + diphosphate [RHEA:19801]
  Cofactors: Mg(2+)
  Location: Cytoplasm
  Function: Reversibly transfers an adenylyl group from ATP to 4'-phosphopantetheine, yielding dephospho-CoA (dPCoA) and pyrophosphate.
  Evidence for the pathway: by sequence model

Pathway: coenzyme A biosynthesis (cofactor biosynthesis) in Rhizobium rhizogenes (strain K84 / ATCC BAA-868) (Agrobacterium radiobacter).
